Serine/threonine protein phosphatase (gene PPP5C, UniProt Q0V8M3, BMDBP00676)

Organism: Bos taurus
Type: enzyme
General function: Signal transduction mechanisms

Associated metabolites
Iron